A working model of the thioredoxin signaling pathway
H2O2 Activates the Nuclear Localization of Msn2 and Maf1 through Thioredoxins in Saccharomyces cerevisiae . Stéphanie Boisnard, et al. Eukaryot Cell. 2009 Sep;8(9):1429-1438. PMC2747830, F6

A working model of the thioredoxin signaling pathway. Accordingly to a model proposed by Ross and colleagues (), in the course of H2O2 detoxification by the thioredoxin peroxidase Tsa1, the cytoplasmic thioredoxin Trx2 is oxidized. Our results demonstrate that the cytoplasmic thioredoxins are specifically required to trigger the nuclear localization of Msn2/4 and Maf1, effectors of the general response to stress, in the presence of H2O2. The signaling pathways, which appear to be different for each transcription factor, do not require a downregulation of the PKA activity. In addition, Maf1 nuclear accumulation correlates with the PP2A-depend accumulation of the hypophosphorylated form of the protein. “X” is an unknown phosphatase, which is required for Msn2/4 dephosphorylation and nuclear accumulation.

Possible Homo sapiens genes, matched automatically to the figure's text: HMOX2, MAF1, NUCB1
